SRA1 (steroid receptor RNA activator 1)
Signalling relations curated in SPIKE. Organism: Homo sapiens.

- Interacts with: UBQLN4 (Y2H) [PMID 16713569]; RAB4A (Y2H) [PMID 16169070]